EC 2.1.1.50: loganate O-methyltransferase

Reaction catalysed:
- loganate + S-adenosyl-L-methionine = loganin + S-adenosyl-L-homocysteine
Comments:
- Also acts on secologanate.
- Methylates the 11-carboxy group of the monoterpenoid loganate.
Class: Transferases (EC 2.-.-.-) > Transferring one-carbon groups (EC 2.1.-.-) > Methyltransferases (EC 2.1.1.-)
Rhea reactions: loganate + S-adenosyl-L-methionine = loganin + S-adenosyl-L-homocysteine (RHEA:12508)
Cofactors recorded on its proteins: Mg(2+) (1)
Pathways recorded on its proteins:
- Alkaloid biosynthesis (1)

Swiss-Prot proteins (1 in 1 organisms):
- Catharanthus roseus (Madagascar periwinkle) (Vinca rosea): LAMT (B2KPR3)
